EC 1.4.2.1: glycine dehydrogenase (cytochrome) (BRENDA)
Reaction: glycine + H2O + 2 ferricytochrome c = glyoxylate + NH3 + 2 ferrocytochrome c + 2 H+
Class: Oxidoreductases > Acting on the CH-NH2 group of donors > With a cytochrome as acceptor
Synonyms: dehydrogenase, glycine (cytochrome), glycine-cytochrome c reductase, reductase, glycine-cytochrome c
BRENDA pathways: glycine metabolism
KEGG pathways: Glycine, serine and threonine metabolism

Protein in Nitrobacter winogradskyi: studied in [Sanders 1972]
Natural substrates and products in Nitrobacter winogradskyi: glycine + ferricytochrome c => glyoxylate + ferrocytochrome c + NH3 [Sanders 1972]
Substrates and products in Nitrobacter winogradskyi: glycine + ferricytochrome c => glyoxylate + ferrocytochrome c + NH3 (highly specific) [Sanders 1972]; glycine + H2O + ferricytochrome c <=> glyoxylate + NH3 + ferrocytochrome c + H+ [Sanders 1972]
Inhibitors (-) in Nitrobacter winogradskyi: Cu2+ (55% inhibition at 1 mM) [Sanders 1972]; cytochrome c (above 0.15 mM) [Sanders 1972]; diphosphate (buffer, 10 mM) [Sanders 1972]; EDTA (64% inhibition at 7.1 mM) [Sanders 1972]; hydrazine [Sanders 1972]; hydroxylamine [Sanders 1972]; KCl (80% inhibition at 75 mM) [Sanders 1972]; KCN (47% inhibition at 7.1 mM) [Sanders 1972]; KNO3 (80% inhibition at 75 mM) [Sanders 1972]; MgCl2 (80% inhibition at 40 mM) [Sanders 1972]; NaCl (80% inhibition at 75 mM) [Sanders 1972]; phosphate (buffer, 100 mM) [Sanders 1972]; pyridoxal 5'-phosphate (up to 80% inhibition at 0.2-2 mM due to reaction with glycine) [Sanders 1972]; pyruvate (70% inhibition at 10 mM and 20% inhibition at 3 mM) [Sanders 1972]; Quinacrine hydrochloride (0.3-1.0 mM) [Sanders 1972]; Sodium azide (10% inhibition at 2 mM) [Sanders 1972]; sodium barbital (buffer, 100 mM, pH 8.0) [Sanders 1972]; Tris (buffer, 100 mM, pH 8.0) [Sanders 1972]; Urea (30% inhibition at 50 mM) [Sanders 1972]
KM in Nitrobacter winogradskyi: 0.016 mM for ferricytochrome c [Sanders 1972]; 0.8 mM for glycine [Sanders 1972]
Specific activity in Nitrobacter winogradskyi: 13.1 µmol/min/mg [Sanders 1972]
Molecular weight in Nitrobacter winogradskyi: 69000 Da (gel filtration, sucrose density gradient centrifugation) [Sanders 1972]
pH optimum in Nitrobacter winogradskyi: 6.1-6.9 (in potassium phosphate or diphosphate buffer) [Sanders 1972]
Thermal stability in Nitrobacter winogradskyi: 4 °C (4-10 weeks, 30-50% loss of activity) [Sanders 1972]; 70 °C (5 min: 75% loss of activity, 2 min: 50% loss of activity) [Sanders 1972]; 80 °C (2 min: 100% loss of activity) [Sanders 1972]
Storage in Nitrobacter winogradskyi: 4°C, 4-10 weeks, 30-50% loss of activity [Sanders 1972]

References:
[Sanders 1972] Sanders, H.K.; Becker, G.E.; Nason, A. Glycine-cytochrome c reductase from Nitrobacter agilis (1972), J. Biol. Chem., 247, 2015-2025.